Reaction: N,N-dimethyl-1,4-phenylenediamine, anthranilate:NAD+ oxidoreductase
KEGG reaction R12035

Equation
Anthranilate + N,N-Dimethyl-1,4-phenylenediamine + 2 NAD+ <=> Methyl red + 2 NADH + 2 H+

Compounds
* NAD+ (C00003, C21H28N7O14P2)
* NADH (C00004, C21H29N7O14P2)
* H+ (C00080, H)
* Anthranilate (C00108, C7H7NO2)
* N,N-Dimethyl-1,4-phenylenediamine (C04203, C8H12N2)
* Methyl red (C19459, C15H15N3O2)

Substrate-product pairs
* Anthranilate / Methyl red (RC00252)
* N,N-Dimethyl-1,4-phenylenediamine / Methyl red (RC00252)

Enzymes
* FMN-dependent NADH-azoreductase (EC 1.7.1.17)

Cross-references
* RHEA: 55875
